MNXR154772: Transport of AsnPheCys, Extracellular

Reaction: PMF (MNXM01) [side 1] + Asparaginyl-Phenylalanyl-Cysteine (MNXM744642) [side 1] = PMF (MNXM01) [side 2] + Asparaginyl-Phenylalanyl-Cysteine (MNXM744642) [side 2]
Mass and charge balanced. Transport between compartments.
Compounds:
- PMF (MNXM01; mnx:PMF), H, charge 1, SMILES [H+]
- Asparaginyl-Phenylalanyl-Cysteine (MNXM744642; biggM:asnphecys), C16H22N4O5S, charge 0, SMILES NC(=O)C[C@@H](N)C(=O)N[C@@H](CC1=CC=CC=C1)C(=O)N[C@H](CS)C(=O)O

The same reaction in each source database:
- BiGG ASNPHECYSt (Transport of AsnPheCys, Extracellular): H+ [cytosol] + Asparaginyl-Phenylalanyl-Cysteine [cytosol] = H+ [extracellular] + Asparaginyl-Phenylalanyl-Cysteine [extracellular]
- VMH ASNPHECYSt: h [extracellular] + Asparaginyl-Phenylalanyl-Cysteine [extracellular] => h [cytosol] + Asparaginyl-Phenylalanyl-Cysteine [cytosol]
